MNXR106691: nitrite:acceptor oxidoreductase

Reaction: nitrite (MNXM107) + Acceptor (MNXM8975) + H2O (WATER) = Reduced acceptor (MNXM1102419) + nitric acid (MNXM732399)
Not balanced or not checked.
Compounds:
- nitrite (MNXM107; chebi:16301), NO2, charge -1, SMILES O=N[O-]
- Acceptor (MNXM8975; keggC:C00028)
- H2O (WATER; mnx:WATER), H2O, charge 0, SMILES [H]O[H]
- Reduced acceptor (MNXM1102419; keggC:C00030)
- nitric acid (MNXM732399; chebi:48107), HNO3, charge 0, SMILES [H]O[N+](=O)[O-]
EC numbers: 1.7.99.-

The same reaction in each source database:
- KEGG R00798 (nitrite:acceptor oxidoreductase): Nitrite + Acceptor + H2O <=> Nitrate + Reduced acceptor
